Left side:
- a ganglioside GD1a (d18:1(4E)) [α-N-acetylneuraminosyl-(2→3)-β-D-galactosyl-(1→3)-N-acetyl-β-D-galactosaminyl-(1→4)-[α-N-acetylneuraminosyl-(2→3)]-β-D-galactosyl-(1→4)-β-D-glucosyl-(1↔1')-N-acylsphingosine(2−)]: CHEBI:78445; formula C67H111N4O39R, charge -2; SMILES *C(=O)N[C@@H](CO[C@@H]1O[C@H](CO)[C@@H](O[C@@H]2O[C@H](CO)[C@H](O[C@@H]3O[C@H](CO)[C@H](O)[C@H](O[C@@H]4O[C@H](CO)[C@H](O)[C@H](O[C@]5(C(=O)[O-])C[C@H](O)[C@@H](NC(C)=O)[C@H]([C@H](O)[C@H](O)CO)O5)[C@H]4O)[C@H]3NC(C)=O)[C@H](O[C@]3(C(=O)[O-])C[C@H](O)[C@@H](NC(C)=O)[C@H]([C@H](O)[C@H](O)CO)O3)[C@H]2O)[C@H](O)[C@H]1O)[C@H](O)/C=C/CCCCCCCCCCCCC
- CMP-N-acetyl-beta-neuraminate [CMP-N-acetyl-β-neuraminate(2−)]: CHEBI:57812; formula C20H29N4O16P, charge -2; SMILES CC(=O)N[C@H]1[C@H]([C@H](O)[C@H](O)CO)O[C@](OP(=O)([O-])OC[C@H]2O[C@@H](n3ccc(N)nc3=O)[C@H](O)[C@@H]2O)(C(=O)[O-])C[C@@H]1O
Right side:
- a ganglioside GT1a (d18:1(4E)) [α-Neu5Ac-(2→8)-α-Neu5Ac-(2→3)-β-Gal-(1→3)-β-GalNAc-(1→4)-[α-Neu5Ac-(2→3)]-β-Gal-(1→4)-β-Glc-(1↔1')-Cer(3−)]: CHEBI:78447; formula C78H127N5O47R, charge -3; SMILES *C(=O)N[C@@H](CO[C@@H]1O[C@H](CO)[C@@H](O[C@@H]2O[C@H](CO)[C@H](O[C@@H]3O[C@H](CO)[C@H](O)[C@H](O[C@@H]4O[C@H](CO)[C@H](O)[C@H](O[C@]5(C(=O)[O-])C[C@H](O)[C@@H](NC(C)=O)[C@H]([C@H](O)[C@@H](CO)O[C@]6(C(=O)[O-])C[C@H](O)[C@@H](NC(C)=O)[C@H]([C@H](O)[C@H](O)CO)O6)O5)[C@H]4O)[C@H]3NC(C)=O)[C@H](O[C@]3(C(=O)[O-])C[C@H](O)[C@@H](NC(C)=O)[C@H]([C@H](O)[C@H](O)CO)O3)[C@H]2O)[C@H](O)[C@H]1O)[C@H](O)/C=C/CCCCCCCCCCCCC
- CMP [cytidine 5'-monophosphate(2−)]: CHEBI:60377; formula C9H12N3O8P, charge -2; SMILES Nc1ccn([C@@H]2O[C@H](COP(=O)([O-])[O-])[C@@H](O)[C@H]2O)c(=O)n1
- H(+) [hydron]: CHEBI:15378; formula H, charge 1; SMILES [H+]
Reaction SMILES (left to right): *C(=O)N[C@@H](CO[C@@H]1O[C@H](CO)[C@@H](O[C@@H]2O[C@H](CO)[C@H](O[C@@H]3O[C@H](CO)[C@H](O)[C@H](O[C@@H]4O[C@H](CO)[C@H](O)[C@H](O[C@]5(C(=O)[O-])C[C@H](O)[C@@H](NC(C)=O)[C@]([H])([C@H](O)[C@H](O)CO)O5)[C@H]4O)[C@H]3NC(C)=O)[C@H](O[C@]3(C(=O)[O-])C[C@H](O)[C@@H](NC(C)=O)[C@]([H])([C@H](O)[C@H](O)CO)O3)[C@H]2O)[C@H](O)[C@H]1O)[C@H](O)/C=C/CCCCCCCCCCCCC.[H][C@@]1([C@H](O)[C@H](O)CO)O[C@](OP(=O)([O-])OC[C@H]2O[C@@H](N3C=CC(N)=NC3=O)[C@H](O)[C@@H]2O)(C(=O)[O-])C[C@H](O)[C@H]1NC(C)=O>>*C(=O)N[C@@H](CO[C@@H]1O[C@H](CO)[C@@H](O[C@@H]2O[C@H](CO)[C@H](O[C@@H]3O[C@H](CO)[C@H](O)[C@H](O[C@@H]4O[C@H](CO)[C@H](O)[C@H](O[C@]5(C(=O)[O-])C[C@H](O)[C@@H](NC(C)=O)[C@]([H])([C@H](O)[C@@H](CO)O[C@]6(C(=O)[O-])C[C@H](O)[C@@H](NC(C)=O)[C@]([H])([C@H](O)[C@H](O)CO)O6)O5)[C@H]4O)[C@H]3NC(C)=O)[C@H](O[C@]3(C(=O)[O-])C[C@H](O)[C@@H](NC(C)=O)[C@]([H])([C@H](O)[C@H](O)CO)O3)[C@H]2O)[C@H](O)[C@H]1O)[C@H](O)/C=C/CCCCCCCCCCCCC.NC1=NC(=O)N([C@@H]2O[C@H](COP(=O)([O-])[O-])[C@@H](O)[C@H]2O)C=C1.[H+]
Status: approved, chemically balanced.

Enzymes curated in Swiss-Prot (12 proteins, 7 organisms):
- Homo sapiens (Human): ST8SIA5, Alpha-2,8-sialyltransferase 8E (O15466; physiological direction left-to-right; experimental; PMID:9199191); ST8SIA6, Alpha-2,8-sialyltransferase 8F (P61647; by similarity); ST8SIA1, Alpha-N-acetylneuraminide alpha-2,8-sialyltransferase (Q92185; physiological direction left-to-right; experimental; PMID:8706663)
- Mus musculus (Mouse): St8sia5, Alpha-2,8-sialyltransferase 8E (P70126; physiological direction left-to-right; experimental; PMID:8910600); St8sia1, Alpha-N-acetylneuraminide alpha-2,8-sialyltransferase (Q64687; physiological direction left-to-right; experimental; PMID:8910600); St8sia6, Alpha-2,8-sialyltransferase 8F (Q8K4T1; experimental; PMID:11980897)
- Bos taurus (Bovine): ST8SIA1, Alpha-N-acetylneuraminide alpha-2,8-sialyltransferase (Q6ZXD2; physiological direction left-to-right; by similarity)
- Pan troglodytes (Chimpanzee): ST8SIA1, Alpha-N-acetylneuraminide alpha-2,8-sialyltransferase (P61642; physiological direction left-to-right; by similarity); ST8SIA6, Alpha-2,8-sialyltransferase 8F (P61648; by similarity)
- Rattus norvegicus (Rat): St8sia5, Alpha-2,8-sialyltransferase 8E (Q6ZXC8; physiological direction left-to-right; by similarity)
- Xenopus laevis (African clawed frog): st8sia1, Alpha-N-acetylneuraminide alpha-2,8-sialyltransferase (Q6ZXA0; physiological direction left-to-right; by similarity)
- Xenopus tropicalis (Western clawed frog) (Silurana tropicalis): st8sia1, Alpha-N-acetylneuraminide alpha-2,8-sialyltransferase (Q6DNG6; physiological direction left-to-right; by similarity)

Literature: PMID:8706663, PMID:8910600, PMID:9199191

These participants make up RHEA:41768: a ganglioside GD1a (d18:1(4E)) + CMP-N-acetyl-beta-neuraminate = a ganglioside GT1a (d18:1(4E)) + CMP + H(+)
Gene Ontology function: GO:0003828 alpha-N-acetylneuraminate alpha-2,8-sialyltransferase activity
Cross-references: MetaCyc RXN-18280
Specific form of: a ganglioside GD1a + CMP-N-acetyl-beta-neuraminate = a ganglioside GT1a + CMP + H(+) (RHEA:48912)
